Relations between molecules in a Homo sapiens pathway from PathBank.
These relations were computed from reaction records, so a cited paper may support only one of the underlying steps.

- biotin is consumed under control of HLCS [PMID 7732023, 7842009, 8817339, 9630604, 10190325, 10677481 and 9 more].
- biocytin is consumed under control of BTD [PMID 5867120, 6883721, 7509806, 7550325, 7758201, 8001986 and 8 more].
- biotinyl-5'-AMP is consumed under control of HLCS.
- biotin is used to produce biotinyl-5'-AMP [PMID 7842009, 12459313].
- biocytin is used to produce biotin [PMID 5867120, 6883721, 7509806, 7758201, 8001986, 8593541 and 4 more]; L-lysine.
- BTD controls production of biotin [PMID 5867120, 6883721, 7509806, 7758201, 8001986, 8593541 and 4 more]; L-lysine.
- HLCS controls production of biotinyl-5'-AMP [PMID 7842009, 12459313].
- SPCS1 controls production of biocytin.

Genes (3): BTD, HLCS, SPCS1
Small molecules (4): L-lysine; biocytin; biotin; biotinyl-5'-AMP

Pathway: Multiple Carboxylase Deficiency, Neonatal or Early Onset Form